Automatic matches of the figure's words to Homo sapiens gene names (unchecked): KIT, PDK1, PTEN, TSC2, OTSC2, CCND1, RPS6

Caption: The PI3K pathway. 4E-BP1, eukaryotic translation initiation factor 4E-binding protein 1; AKT, protein kinase B; AP-1, activating protein-1; Cjun, proto-oncogene; FOXO3A, forkhead box protein O3 transcription factor; GSK-3, glycogen synthase kinase 3; JNK, c-Jun N-terminal kinase; mTORC1, rapamycin-sensitive mTOR complex 1; P, phosphorylation; P110, PI3K catalytic subunit; P27, cyclin-dependent kinase inhibitor; P85, PI3K regulatory subunit; PDK1, 3´-phosphoinositide-dependent kinase-1; PI3K, phosphatidylinositol 3-kinase; PIP2, phosphatidylinositol-4,5-bisphosphate; PIP3, phosphatidylinositol-3,4,5-trisphosphate; PTEN, phosphatase and tensin homolog deleted on chromosome 10; rpS6, ribosomal protein S6; RTK, tyrosine kinase receptor; S6K1, P70 S6 kinase 1-ribosomal protein S6; TSC2, tuberous sclerosis complex 2 or tuberin.
Paper: In vitro activation of ovarian cortex and autologous transplantation: A novel approach to primary ovarian insufficiency and diminished ovarian reserve. L Devenutto, et al. Hum Reprod Open. 2020;2020(4):hoaa046. PMC7668396, F1
Pathway figure: PI3K pathway
